Regulatory module: Module M67: base-excision repair
Species: Bacillus subtilis subsp. subtilis str. 168
Database: Abasy Atlas
Enriched processes: base-excision repair (GO:0006284, q = 3.3e-02); fatty acid elongation (GO:0030497, q = 2.1e-02); protein homotetramerization (GO:0051289, q = 2.1e-02)
Method: natural decomposition of the regulatory network into locally independent modules

Genes:
- fabL: enoyl-[acyl-carrier-protein] reductase [NADPH] FabL
- sspE: small acid-soluble spore protein gamma-type
- yfhP: hypothetical protein
- yfhQ: A/G-specific adenine glycosylase YfhQ
